Protein lipoylation via endogenous pathway in Protochlamydia amoebophila (strain UWE25)

Class: Protein modification

Sub-pathway: protein N(6)-(lipoyl)lysine from octanoyl-[acyl-carrier-protein]
Step 2 of 2: Lipoyl synthase, gene lipA (pc0152), UniProt Q6MEX3, EC 2.8.1.8
  [[Fe-S] cluster scaffold protein carrying a second [4Fe-4S](2+) cluster] + N(6)-octanoyl-L-lysyl-[protein] + 2 oxidized [2Fe-2S]-[ferredoxin] + 2 S-adenosyl-L-methionine + 4 H(+) = [[Fe-S] cluster scaffold protein] + N(6)-[(R)-dihydrolipoyl]-L-lysyl-[protein] + 4 Fe(3+) + 2 hydrogen sulfide + 2 5'-deoxyadenosine + 2 L-methionine + 2 reduced [2Fe-2S]-[ferredoxin] [RHEA:16585]
  Cofactors: [4Fe-4S] cluster
  Location: Cytoplasm
  Evidence for the pathway: by sequence model
